SEPTIN7 (Homo sapiens): relations recorded in PhosphoSitePlus

SEPTIN7 has its phosphorylation controlled by CHEK1 [PMID 21851590, 21983960, 22115753, 22424773, 22496350, 22617229 and 10 more]; PRKACA [PMID 27251275, 33572403]; TAOK1 [PMID 17287340, 18212344, 18669648, 19276368, 19413330, 19664995 and 25 more]; TAOK2 [PMID 17287340, 18212344, 18669648, 19276368, 19413330, 19664995 and 25 more].